Equation: maleamate + H2O = maleate + NH4(+)
Left side:
- maleamate: CHEBI:16146; formula C4H4NO3, charge -1; SMILES NC(=O)/C=C\C(=O)[O-]
- H2O [water]: CHEBI:15377; formula H2O, charge 0; SMILES O
Right side:
- maleate [maleate(2−)]: CHEBI:30780; formula C4H2O4, charge -2; SMILES O=C([O-])/C=C\C(=O)[O-]
- NH4(+) [ammonium]: CHEBI:28938; formula H4N, charge 1; SMILES [NH4+]
Reaction SMILES (left to right): NC(=O)/C=C\C(=O)[O-].[H]O[H]>>O=C([O-])/C=C\C(=O)[O-].[H][N+]([H])([H])[H]
Status: approved, chemically balanced.

Enzymes curated in Swiss-Prot (1 proteins, 1 organisms):
- Pseudomonas putida (strain ATCC 47054 / DSM 6125 / CFBP 8728 / NCIMB 11950 / KT2440): nicF (Q88FY5; experimental; PMID:18678916)

Literature: PMID:18678916, PMID:22214383

Enzyme classification: EC 3.5.1.107, maleamate amidohydrolase
Cross-references: MetaCyc RXN-646; KEGG R03540
Rhea entry RHEA:27385.
